Angpt1: innate immunity interactions
Curated in InnateDB. Organism: Mus musculus.

Angpt1 physically interacts with Stat3 (physical interaction; Angpt1 dna). chromatin immunoprecipitation assays, fibroblast, embryonic fibroblast cell line, PMID 18065416